Organism: Homo sapiens

Steps:

Step 1. Phosphorylation reaction
Reaction: ATP + Creatine <=> ADP + N-Phospho-creatine
Location: cell
Enzyme or catalyst: CKMT1 (CKMT1A) | CKB | CKM | CKMT2

Members (4): CKB, CKM, CKMT1A, CKMT2

Name of the pathway: ATP + Creatine = ADP + N-Phospho-creatine ( Arginine and Proline metabolism )
INOH (Pathway Commons 12) MI0020661